nitrite-dependent anaerobic methane oxidation (MetaCyc pathway)

5 reactions in ModelSEED biochemistry, ordered through shared intermediates.

1. NADH + O2 + H+ + Methane => H2O + NAD + Methanol
  Methane,NADH:oxygen oxidoreductase (hydroxylating), rxn00843; EC 1.14.13.25
2. NADPH + O2 + H+ + Methane => H2O + NADP + Methanol
  methane,NADPH:oxygen oxidoreductase (hydroxylating), rxn00844; EC 1.14.13.25
3. 2 NO => O2 + N2
  R09996, rxn16842
4. O2 + H+ + Methane + NADH-P-OR-NOP <=> H2O + Methanol + NAD-P-OR-NOP
  methane hydroxylase, rxn20189; EC 1.14.13.25
5. H2O + NO + Cytochromes-C-Oxidized <=> H+ + Nitrite + Cytochromes-C-Reduced
  hydroxylamine (acceptor) reductase, rxn20286; EC 1.7.2.1

Classes: methane oxidation to methanol; Denitrification; Nitrogen Compound Metabolism; C1 Compound Utilization and Assimilation; Inorganic Nutrient Metabolism; Degradation/Utilization/Assimilation

Contains: methane oxidation to methanol I